usp7 (ZFIN:ZDB-GENE-030131-3656)
GO-CAM causal activity model. Organism: Danio rerio.

Annotated activities:
- usp7 acts causally upstream of or within cranial skeletal system development [mutant phenotype: PMID 28450118]